Organism: Homo sapiens
Source: miRTarBase
Content: experimentally tested microRNA to target interactions; genes are those of the organism named

Repressed targets with strong evidence (1):
- ZBTB4 (zinc finger and BTB domain containing 4): Luciferase reporter assay, Western blotting, qRT-PCR, Immunohistochemistry (IHC), in vitro cullelar assays (site CUUGUUUCUGGCACUUUAGAAAA); PMID 36538280

Weak evidence from CLASH, PMID 23622248 (2):
PNMA2, RPL13A

Weak evidence from HITS-CLIP, PMID 19536157 (15):
GCK, HNF4G, CAPZA2, MRPL19, NCKAP1, DPY19L4, HOPX, SOX1, ABCD2, NPTX2, NEUROD1, FAM216A, HLA-DRB5, HLTF, ZNF71

Weak evidence from HITS-CLIP, PMID 23313552 (7):
SARAF, PTPN12, SAMD8, KITLG, NEGR1, STX6, MCFD2

Weak evidence from HITS-CLIP, PMID 23706177 (1):
- AGO2 (argonaute RISC catalytic component 2)

Weak evidence from HITS-CLIP, PMID 23824327 (25):
AAGAB SCN1A ITGB8 DPF3 STXBP5L MISO1 CRY2 PPP2R1B VN1R1 ATP6AP2 CDC50B TET1 ABCC12 ANKFY1 ITGA1 DNAAF9 EFNA5 ZHX1 CREB1 SERTAD4 ASNSD1 ARHGAP31 SMU1 ATIC ALDH18A1

Weak evidence from HITS-CLIP, PMID 27418678 (1):
- C21orf91 (chromosome 21 open reading frame 91)

Weak evidence from PAR-CLIP, PMID 20371350 (6):
- CLDN12 (claudin 12)
- DNAJC8 (DnaJ heat shock protein family (Hsp40) member C8)
- MBNL1 (muscleblind like splicing regulator 1)
- RDH11 (retinol dehydrogenase 11)
- SLC16A1 (solute carrier family 16 member 1)
- THAP5 (THAP domain containing 5)

Weak evidence from PAR-CLIP, PMID 21572407 (9):
- SMC5 (structural maintenance of chromosomes 5)
- HPRT1 (hypoxanthine phosphoribosyltransferase 1)
- NDFIP2 (Nedd4 family interacting protein 2)
- ZC3H12C (zinc finger CCCH-type containing 12C)
- RAC1 (Rac family small GTPase 1)
- BICD2 (BICD cargo adaptor 2)
- DAPK2 (death associated protein kinase 2)
- RGMB (repulsive guidance molecule BMP co-receptor b)
- VEGFA (vascular endothelial growth factor A)

Weak evidence from PAR-CLIP, PMID 22012620 (4):
ACVR2B, JARID2, RALGAPA2, SGO1

Weak evidence from PAR-CLIP, PMID 22100165 (5):
- IGF1 (insulin like growth factor 1)
- CFHR3 (complement factor H related 3)
- TLX3 (T cell leukemia homeobox 3)
- GLCE (glucuronic acid epimerase)
- AGTPBP1 (ATP/GTP binding carboxypeptidase 1)

Weak evidence from PAR-CLIP, PMID 23446348 (11):
- BMP2 (bone morphogenetic protein 2)
- EREG (epiregulin)
- FZD9 (frizzled class receptor 9)
- IRF2BP2 (interferon regulatory factor 2 binding protein 2)
- KAT6A (lysine acetyltransferase 6A)
- ONECUT3 (one cut homeobox 3)
- PHKA1 (phosphorylase kinase regulatory subunit alpha 1)
- SUGT1 (SGT1 assembly cochaperone of MIS12 kinetochore complex)
- UBB (ubiquitin B)
- YOD1 (YOD1 deubiquitinase)
- ZNF347 (zinc finger protein 347)

Weak evidence from PAR-CLIP, PMID 23592263 (7):
DCAF7, GBA2, KIAA1614, LINC02872, LRPPRC, SUCO, SUMO2

Weak evidence from PAR-CLIP, PMID 24398324 (2):
- CDCA4 (cell division cycle associated 4)
- PTBP2 (polypyrimidine tract binding protein 2)

Weak evidence from PAR-CLIP, PMID 26701625 (2):
CDKN1A PKM

Weak evidence from PAR-CLIP, PMID 27292025 (4):
- MRPL50 (mitochondrial ribosomal protein L50)
- DYNLL2 (dynein light chain LC8-type 2)
- PPP1R11 (protein phosphatase 1 regulatory inhibitor subunit 11)
- SLC12A7 (solute carrier family 12 member 7)

microRNA: hsa-miR-576-5p
